Organisms with evidence: Penicillium chrysogenum, Hapsidospora chrysogena, Amycolatopsis lactamdurans, Streptomyces clavuligerus
Source: MetaCyc
The source copy stores no step order; order and directions below are inferred from shared metabolites.

Reactions in order:
1. octanoyl-CoA + isopenicillin N + H2O => H+ + coenzyme A + penicillin K + L-2-aminoadipate (EC 2.3.1.164)
   enzyme: acyl coenzyme A: isopenicillin N acyltransferase, gene not recorded (protein acyl coenzyme A: isopenicillin N acyltransferase β subunit + acyl coenzyme A: isopenicillin N acyltransferase α subunit)
   enzyme: acyl coenzyme A: isopenicillin N acyltransferase [Penicillium chrysogenum], encoded by penDE
   follows step 3
2. L-2-aminoadipate + L-cysteine + L-valine + 3 ATP + H2O => 3 H+ + N-[(5S)-5-amino-5-carboxypentanoyl]-L-cysteinyl-D-valine + 3 AMP + 3 diphosphate (EC 6.3.2.26)
   enzyme: δ-(L-α-aminoadipyl)-L-cysteinyl-D-valine synthetase [Penicillium chrysogenum], encoded by PCBAB (P19787); cofactors: 4'-phosphopantetheine, Mg2+; inhibited by L-dithiothreitol; located in vacuolar membrane
3. oxygen + N-[(5S)-5-amino-5-carboxypentanoyl]-L-cysteinyl-D-valine => 2 H2O + isopenicillin N (EC 1.21.3.1)
   enzyme: isopenicillin N synthase [Acremonium chrysogenum], encoded by PCBC (P05189); activated by glutathione, L-dithiothreitol; inhibited by 4,4'-dithiodipyridine, N-ethylmaleimide
   enzyme: isopenicillin N synthase [Amycolatopsis lactamdurans], encoded by pcbC (P27744); activated by L-ascorbate; inhibited by Co2+, pyruvate, β-D-glucose 6-phosphate, Zn2+, Mn2+
4. isopenicillin N <=> penicillin N (EC 5.1.1.17)
   enzyme: isopenicillin N epimerase [Streptomyces clavuligerus], encoded by cefD (P18549); activated by 2-mercaptoethanol, N-acetyl-L-cysteine, L-dithiothreitol; inhibited by iodoacetamide, phenylglyoxal, N-ethylmaleimide, p-chloromercuribenzoate, isoniazid, FAD, iproniazid, D-cycloserine, hydroxylamine
   enzyme: isopenicillin N epimerase, gene not recorded; cofactors: pyridoxal 5'-phosphate; inhibited by Fe2+, Cu2+, Zn2+, Hg2+, N-ethylmaleimide, p-chloromercuribenzoate, ammonium sulfate, iodide, iodoacetamide, bromide
   enzyme: isopenicillin N epimerase [Amycolatopsis lactamdurans], encoded by cefD
5. penicillin N + 2-oxoglutarate + oxygen => deacetoxycephalosporin C + succinate + CO2 + H2O (EC 1.14.20.1)
   enzyme: deacetoxycephalosporin C synthase [Acremonium chrysogenum], encoded by cefEF (P11935); cofactors: oxygen, 2-oxoglutarate, Fe2+; activated by ATP, L-dithiothreitol, L-ascorbate; inhibited by o-phenanthroline, N-ethylmaleimide, 5,5'-dithio-bis-2-nitrobenzoate, Co2+, p-hydroxymercuribenzoate, EDTA, 4,7-diphenyl-1,10-phenanthroline, Mn2+, Zn2+
   enzyme: deacetoxycephalosporin C synthase [Streptomyces clavuligerus], encoded by cefE (P18548); cofactors: 2-oxoglutarate, Fe2+, oxygen; activated by L-dithiothreitol, L-ascorbate; inhibited by p-hydroxymercuribenzoate, o-phenanthroline, N-ethylmaleimide, EDTA, penicillin V, 5,5'-dithio-bis-2-nitrobenzoate, penicillin G, 3-exomethylenecephalosporin-C (competitive)
6. deacetoxycephalosporin C + 2-oxoglutarate + oxygen => deacetylcephalosporin C + succinate + CO2 (EC 1.14.11.26)
   enzyme: deacetoxycephalosporin C hydroxylase [Acremonium chrysogenum], encoded by cefEF (P11935); cofactors: 2-oxoglutarate, Fe2+, oxygen; activated by ATP, L-ascorbate, L-dithiothreitol; inhibited by Cu2+, o-phenanthroline, Mn2+, EDTA, p-hydroxymercuribenzoate, Co2+, Zn2+, 5,5'-dithio-bis-2-nitrobenzoate
   enzyme: deacetoxycephalosporin C hydroxylase [Streptomyces clavuligerus], encoded by cefF (P42220); cofactors: Fe2+, 2-oxoglutarate, oxygen; activated by glutathione, L-dithiothreitol, ATP; inhibited by o-phenanthroline, penicillin N (competitive), p-hydroxymercuribenzoate, 5,5'-dithio-bis-2-nitrobenzoate, iodoacetate, Zn2+, Ni2+, N-ethylmaleimide, Mn2+, EDTA, Co2+
7. deacetylcephalosporin C + carbamoyl phosphate => O-carbamoyl-deacetylcephalosporin C + phosphate (EC 2.1.3.7)
   enzyme: 3-hydroxymethylcephem O-carbamoyltransferase [Streptomyces clavuligerus], encoded by cmcH (O85728); activated by Mn2+, Mg2+, ATP; inhibited by ammonium sulfate, diphosphate, sodium chloride
8. O-carbamoyl-deacetylcephalosporin C + H2O + an oxidized unknown electron carrier => 7-α-hydroxy-O-carbamoyl-deacetylcephalosporin C + a reduced unknown electron carrier
   enzyme: O-carbamoyl-deacetylcephalosporin C hydroxylase [Streptomyces clavuligerus], encoded by cmcI (B5GLB3)
9. S-adenosyl-L-methionine + 7-α-hydroxy-O-carbamoyl-deacetylcephalosporin C => H+ + cephamycin C + S-adenosyl-L-homocysteine
   enzyme: 7-α-hydroxy-O-carbamoyl-deacetylcephalosporin C methyl transferase, gene not recorded
10. acetyl-CoA + deacetylcephalosporin C => coenzyme A + cephalosporin C (EC 2.3.1.175)
   enzyme: deacetylcephalosporin C acetyltransferase [Acremonium chrysogenum], encoded by CEFG (P39058)
   follows step 6

Genes (11): penDE, PCBAB, PCBC, pcbC, cefD, cefEF, cefE, cefF, cmcH, cmcI, CEFG

This is the pathway superpathway of penicillin, cephalosporin and cephamycin biosynthesis

Identifier: PWY-5634
Pathway class: Antibiotic Biosynthesis
Sub-pathways: isopenicillin N biosynthesis; deacetylcephalosporin C biosynthesis; cephamycin C biosynthesis
Expected taxonomic range: Fungi; Bacteria
Key reactions: isopenicillin N synthase; deacetoxycephalosporin C hydroxylase
